Ortholog: protein phosphatase 1 regulatory subunit 29
KEGG ortholog K17568
Symbol: ELFN2

Functional classification:
* KEGG Orthology (KO) > Brite Hierarchies > Protein families: metabolism > Protein phosphatases and associated proteins
* Protein phosphatases and associated proteins > Protein serine/threonine phosphatases > Phosphoprotein phosphatases (PPPs) > Protein phosphatase-1 > PP1-interacting proteins (PIPs)

Genes in model organisms:
* Homo sapiens (human): ELFN2
* Mus musculus (house mouse): Elfn2
* Rattus norvegicus (rat): Elfn2
* Danio rerio (zebrafish): elfn2a, elfn2b

Cross-references:
* GO: 0004864

References:
* Hendrickx A et al. Docking motif-guided mapping of the interactome of protein phosphatase-1. Chem Biol 16:365-71 (2009) doi:10.1016/j.chembiol.2009.02.012
